Pathway figure: Extracellular and intracellular regulatory mechanisms of HLA-G expression
Paper: HLA-G Genotype/Expression/Disease Association Studies: Success, Hurdles, and Perspectives. Giada Amodio, et al. Front Immunol. 2020;11:1178. PMC7360675, F1
Text mining of the figure suggests these Homo sapiens genes: HLA-G, CSF2RA, IRF1

Caption: Extracellular and intracellular regulatory mechanisms of HLA-G expression. Variability in the HLA-G promoter region influences HLA-G expression by sensing and responding to the extracellular signals. Variations in the 3′ UTR region may modify mRNA stability or allow posttranscriptional regulation. HLA-G is not responsive to proinflammatory signals acting on the NF-κB pathway and to IFN-mediated stimulation. The HLA-G promoter region is unique among the HLA class I genes as it interacts with specific transcription factors activated by extracellular stimuli induced by hypoxia and heat shock, hormones such as glucocorticoids and progesterone, and cytokines including IL-10 and GM-CSF. HLA-G expression is posttranscriptionally regulated by genetic variations in the 3′ UTR, which contain several target sites for miRNAs and can bind specific RNA-binding proteins. These different regulations concur in the induction or inhibition of the expression of the HLA-G protein, which by alternative splicing of the mRNA can be produced in different isoforms: membrane-bound or soluble. 5′ URR, 5′ upstream regulatory region; 3′ UTR, 3′ untranslated region; CSF2RA, colony-stimulating factor 2 receptor subunit alpha; IL-10R, IL-10 receptor; IFNs, interferons; GR, glucocorticoid receptor; PR, progesterone receptor; HSP, heat shock protein, IRF-1, interferon regulatory factor 1; NF-κB, nuclear factor κ-light-chain-enhancer of activated B cells; RBP, RNA-binding proteins; miRNAs, microRNAs.
